Regulon: Thr_leader regulon
Species: Shewanella pealeana ATCC 700345
Database: RegPrecise 3
Biological process: Threonine biosynthesis
Regulator family: RF00506
Regulog: Thr_leader - Shewanellaceae
Regulator type: RNA regulatory element
Size: 3 genes in 1 operons
Method: comparative genomics reconstruction; positions are relative to the first gene's start codon

Regulated operons:
Operon thrA-thrB-thrC
  Element: CCACGTTTTAATGAT... at -154 (score 43.9)
  thrA (Spea_1066): Aspartokinase (EC 2.7.2.4) / Homoserine dehydrogenase (EC 1.1.1.3)
  thrB (Spea_1067): Homoserine kinase (EC 2.7.1.39)
  thrC (Spea_1068): Threonine synthase (EC 4.2.3.1)
